Sim2 (MGI:MGI:98307)
Organism: Mus musculus
Type: Gene Ontology causal activity model

Annotated activities:
- Sim2 has DNA binding [direct assay: PMID 11782478]
- Sim2 acts causally upstream of or within lung development [mutant phenotype: PMID 12024028]
- Sim2 acts causally upstream of or within negative regulation of transcription by RNA polymerase II (input Dbn1) [genetic interaction: PMID 14701734]
- Sim2 acts causally upstream of or within negative regulation of transcription by RNA polymerase II (input Npas4) [genetic interaction: PMID 14701734]
- Sim2 acts causally upstream of or within embryonic pattern specification [mutant phenotype: PMID 12024028]
- Sim2 acts causally upstream of or within negative regulation of DNA-templated transcription [direct assay: PMID 11782478]
- Sim2 has protein binding; input Arnt [physical interaction: PMID 11782478]
Other statements:
- Sim2 (located in nucleus) [direct assay: PMID 11782478]